Organism: Salmonella choleraesuis (strain SC-B67)

Sub-pathway: D-glycerate from galactarate
Step 2 of 3: 5-keto-4-deoxy-D-glucarate aldolase, gene garL (SCH_3196), UniProt Q57JL0, EC 4.1.2.20
  5-dehydro-4-deoxy-D-glucarate = 2-hydroxy-3-oxopropanoate + pyruvate [RHEA:27726]
  2-dehydro-3-deoxy-D-glucarate = 2-hydroxy-3-oxopropanoate + pyruvate [RHEA:10268]
  Cofactors: Mg(2+)
  Evidence for the pathway: by sequence model

Pathway: galactarate degradation (carbohydrate acid metabolism) in Salmonella choleraesuis (strain SC-B67).
